glutamate dehydrogenase [NAD(P)(+)]
Rhea reaction RHEA:11612

Enzyme classification: EC 1.4.1.3, glutamate dehydrogenase [NAD(P)(+)]; EC 1.4.1.4, glutamate dehydrogenase (NADP(+))
Equation: L-glutamate + NADP(+) + H2O = 2-oxoglutarate + NH4(+) + NADPH + H(+)
Left side:
- L-glutamate [L-glutamate(1−)]: CHEBI:29985; formula C5H8NO4, charge -1; SMILES [NH3+][C@@H](CCC(=O)[O-])C(=O)[O-]
- NADP(+) [NADP(3−)]: CHEBI:58349; formula C21H25N7O17P3, charge -3; SMILES NC(=O)c1ccc[n+]([C@@H]2O[C@H](COP(=O)([O-])OP(=O)([O-])OC[C@H]3O[C@@H](n4cnc5c(N)ncnc54)[C@H](OP(=O)([O-])[O-])[C@@H]3O)[C@@H](O)[C@H]2O)c1
- H2O [water]: CHEBI:15377; formula H2O, charge 0; SMILES O
Right side:
- 2-oxoglutarate [2-oxoglutarate(2−)]: CHEBI:16810; formula C5H4O5, charge -2; SMILES O=C([O-])CCC(=O)C(=O)[O-]
- NH4(+) [ammonium]: CHEBI:28938; formula H4N, charge 1; SMILES [NH4+]
- NADPH [NADPH(4−)]: CHEBI:57783; formula C21H26N7O17P3, charge -4; SMILES NC(=O)C1=CN([C@@H]2O[C@H](COP(=O)([O-])OP(=O)([O-])OC[C@H]3O[C@@H](n4cnc5c(N)ncnc54)[C@H](OP(=O)([O-])[O-])[C@@H]3O)[C@@H](O)[C@H]2O)C=CC1
- H(+) [hydron]: CHEBI:15378; formula H, charge 1; SMILES [H+]
Reaction SMILES (left to right): [NH3+][C@@H](CCC(=O)[O-])C(=O)[O-].NC(=O)C1=CC=C[N+]([C@@H]2O[C@H](COP(=O)([O-])OP(=O)([O-])OC[C@H]3O[C@@H](N4C=NC5=C4N=CN=C5N)[C@H](OP(=O)([O-])[O-])[C@@H]3O)[C@@H](O)[C@H]2O)=C1.[H]O[H]>>O=C([O-])CCC(=O)C(=O)[O-].[H][N+]([H])([H])[H].NC(=O)C1=CN([C@@H]2O[C@H](COP(=O)([O-])OP(=O)([O-])OC[C@H]3O[C@@H](N4C=NC5=C4N=CN=C5N)[C@H](OP(=O)([O-])[O-])[C@@H]3O)[C@@H](O)[C@H]2O)C=CC1.[H+]
Status: approved, chemically balanced.
Gene Ontology function: GO:0004354 L-glutamate dehydrogenase (NADP+) activity
Cross-references: MetaCyc GLUTAMATESYN-RXN; MetaCyc GLUTAMATE-DEHYDROGENASE-NADP%2b-RXN; EcoCyc GLUTDEHYD-RXN; MetaCyc GLUTDEHYD-RXN; KEGG R00248
Comment: RHEA:11609 part of RHEA:15501
Specific form of: a secondary alkyl amine + NADP(+) + H2O = a ketone + NH4(+) + NADPH + H(+) (RHEA:74179)

Enzymes curated in Swiss-Prot (76 proteins, 68 organisms):
- Escherichia coli (strain K12): gdhA, NADP-specific glutamate dehydrogenase (P00370; experimental; PMID:235298, PMID:241744)
- Halobacterium salinarum (Halobacterium halobium): gdhA1, NADP-specific glutamate dehydrogenase A1 (Q5MBG2; experimental; PMID:12052548)
- Homo sapiens (Human): GLUD1, Glutamate dehydrogenase 1, mitochondrial (P00367; experimental; PMID:11032875); GLUD2, Glutamate dehydrogenase 2, mitochondrial (P49448; experimental; PMID:11032875, PMID:33421122)
- Psychrobacter sp. (strain TAD1): gdhA, NADP-specific glutamate dehydrogenase (Q9S1F9; experimental; PMID:10601858)
- Pyrobaculum calidifontis (strain DSM 21063 / JCM 11548 / VA1): Pcal_1606, NADP(+)-dependent glutamate dehydrogenase (A3MWK6; experimental; PMID:23508687)
- Saccharomyces cerevisiae (strain ATCC 204508 / S288c) (Baker's yeast): GDH1, NADP-specific glutamate dehydrogenase 1 (P07262; physiological direction right-to-left; experimental; PMID:2932370, PMID:2989290); GDH3, NADP-specific glutamate dehydrogenase 2 (P39708)
- Xylanibacter ruminicola (Prevotella ruminicola): gdhA, NAD(P)-specific glutamate dehydrogenase (P95544; experimental; PMID:8837439)
- Aeropyrum pernix (strain ATCC 700893 / DSM 11879 / JCM 9820 / NBRC 100138 / K1): gdhA, Glutamate dehydrogenase (Q9YC65; by sequence model)
- Agaricus bisporus (White button mushroom): gdhA, NADP-specific glutamate dehydrogenase (P54387)
- Arabidopsis thaliana (Mouse-ear cress): GDH2, Glutamate dehydrogenase 2 (Q38946; by sequence model); GDH1, Glutamate dehydrogenase 1 (Q43314; by sequence model); GSH3, Probable glutamate dehydrogenase 3 (Q9S7A0; by sequence model)
- Aspergillus nidulans (strain FGSC A4 / ATCC 38163 / CBS 112.46 / NRRL 194 / M139) (Emericella nidulans): gdhA, NADP-specific glutamate dehydrogenase (P18819)
- Bacteroides thetaiotaomicron (strain ATCC 29148 / DSM 2079 / JCM 5827 / CCUG 10774 / NCTC 10582 / VPI-5482 / E50): gdhA, Glutamate dehydrogenase (P94598; by sequence model)
- Bos taurus (Bovine): GLUD1, Glutamate dehydrogenase 1, mitochondrial (P00366; by similarity)
- Botrytis cinerea (Noble rot fungus) (Botryotinia fuckeliana): gdhA, NADP-specific glutamate dehydrogenase (O93934)
- Chaenocephalus aceratus (Blackfin icefish) (Chaenichthys aceratus): glud1, Glutamate dehydrogenase, mitochondrial (P82264)
- Chlorella sorokiniana (Freshwater green alga): NADP-specific glutamate dehydrogenase (P28998)
- Corynebacterium efficiens (strain DSM 44549 / YS-314 / AJ 12310 / JCM 11189 / NBRC 100395): gdh, NADP-specific glutamate dehydrogenase (Q8RQP4)
- Corynebacterium glutamicum (strain ATCC 13032 / DSM 20300 / JCM 1318 / BCRC 11384 / CCUG 27702 / LMG 3730 / NBRC 12168 / NCIMB 10025 / NRRL B-2784 / 534): gdh, NADP-specific glutamate dehydrogenase (P31026)
- Dictyostelium discoideum (Social amoeba): gluD, Glutamate dehydrogenase, mitochondrial (Q54KB7; by sequence model)
- Drosophila melanogaster (Fruit fly): Gdh, Glutamate dehydrogenase, mitochondrial (P54385; by sequence model)
- Electrophorus electricus (Electric eel) (Gymnotus electricus): Glutamate dehydrogenase (P28270; by sequence model)
- Fusarium fujikuroi (Bakanae and foot rot disease fungus) (Gibberella fujikuroi): GDH2, NADP-specific glutamate dehydrogenase (Q96VJ7)
- Gallus gallus (Chicken): GLUD1, Glutamate dehydrogenase 1, mitochondrial (P00368; by similarity)
- Giardia intestinalis (Giardia lamblia): NADP-specific glutamate dehydrogenase (P28724)
- Gorilla gorilla gorilla (Western lowland gorilla): GLUD2, Glutamate dehydrogenase 2, mitochondrial (Q64I01; by similarity)
- Haemophilus influenzae (strain ATCC 51907 / DSM 11121 / KW20 / Rd): gdhA, NADP-specific glutamate dehydrogenase (P43793)
- Halobacterium salinarum (strain ATCC 700922 / JCM 11081 / NRC-1) (Halobacterium halobium): gdhA1, NADP-specific glutamate dehydrogenase A1 (Q9HRM7)
- Hebeloma cylindrosporum: NADP-specific glutamate dehydrogenase (Q96UJ9)
- Helicobacter pylori (strain ATCC 700392 / 26695) (Campylobacter pylori): gdhA, NADP-specific glutamate dehydrogenase (P55990)
- Helicobacter pylori (strain J99 / ATCC 700824) (Campylobacter pylori J99): gdhA, NADP-specific glutamate dehydrogenase (Q9ZKD8)
- Hylobates lar (Lar gibbon) (White-handed gibbon): GLUD2, Glutamate dehydrogenase 2, mitochondrial (Q64HZ9; by similarity)
- Laccaria bicolor (strain S238N-H82 / ATCC MYA-4686) (Bicoloured deceiver) (Laccaria laccata var. bicolor): GDHA, NADP-specific glutamate dehydrogenase (P54388)
- Mus musculus (Mouse): Glud1, Glutamate dehydrogenase 1, mitochondrial (P26443; by similarity)
- Neurospora crassa (strain ATCC 24698 / 74-OR23-1A / CBS 708.71 / DSM 1257 / FGSC 987): gdh, NADP-specific glutamate dehydrogenase (P00369)
- Neurospora intermedia: GDH, NADP-specific glutamate dehydrogenase (Q9HGU4)
- Neurospora sitophila (Chrysonilia sitophila): GDH, NADP-specific glutamate dehydrogenase (Q9HGU3)
- Nicotiana plumbaginifolia (Leadwort-leaved tobacco) (Tex-Mex tobacco): GDHA, Glutamate dehydrogenase A (O04937); GDHB, Glutamate dehydrogenase B (Q9LEC8; by sequence model)
- Oryza sativa subsp. indica (Rice): GDH1, Glutamate dehydrogenase 1, mitochondrial (A2XMV1; by sequence model); GDH2, Glutamate dehydrogenase 2, mitochondrial (A2XW22; by sequence model)
- Oryza sativa subsp. japonica (Rice): GDH2, Glutamate dehydrogenase 2, mitochondrial (Q33E23; by sequence model); GDH3, Glutamate dehydrogenase 3, mitochondrial (Q6H3Y7; by sequence model); GDH1, Glutamate dehydrogenase 1, mitochondrial (Q852M0; by sequence model)
- Pan troglodytes (Chimpanzee): GLUD2, Glutamate dehydrogenase 2, mitochondrial (Q64HZ8; by similarity)
- Penicillium chrysogenum (Penicillium notatum): GDH, NADP-specific glutamate dehydrogenase (Q9URS1)
- Pongo pygmaeus (Bornean orangutan): GLUD2, Glutamate dehydrogenase 2, mitochondrial (Q64I00; by similarity)
- Pyrococcus abyssi (strain GE5 / Orsay): gdhA, Glutamate dehydrogenase (Q47950; by sequence model)
- Pyrococcus endeavori: gdhA, Glutamate dehydrogenase (Q47951; by sequence model)
- Pyrococcus furiosus (strain ATCC 43587 / DSM 3638 / JCM 8422 / Vc1): gdhA, Glutamate dehydrogenase (P80319; by sequence model)
- Pyrococcus horikoshii: gdhA, Glutamate dehydrogenase (P0CL72; by sequence model)
- Pyrococcus horikoshii (strain ATCC 700860 / DSM 12428 / JCM 9974 / NBRC 100139 / OT-3): gdhA, Glutamate dehydrogenase (P0CL73; by sequence model)
- Pyrococcus woesei: gdhA, Glutamate dehydrogenase (Q09115; by sequence model)
- Rattus norvegicus (Rat): Glud1, Glutamate dehydrogenase 1, mitochondrial (P10860; by similarity)
- Saccharolobus shibatae (strain ATCC 51178 / DSM 5389 / JCM 8931 / NBRC 15437 / B12) (Sulfolobus shibatae): gdhA, NADP-specific glutamate dehydrogenase (P39475)
- Saccharolobus solfataricus (strain ATCC 35092 / DSM 1617 / JCM 11322 / P2) (Sulfolobus solfataricus): gdhA-2, Glutamate dehydrogenase 2 (P80053; by sequence model)
- Saccharomyces uvarum (strain ATCC 76518 / CBS 7001 / CLIB 283 / NBRC 10550 / MCYC 623 / NCYC 2669 / NRRL Y-11845) (Yeast) (Saccharomyces bayanus var. uvarum): GDH1, NADP-specific glutamate dehydrogenase 1 (Q8TFF6)
- Salmonella typhi: gdhA, NADP-specific glutamate dehydrogenase (Q8Z6F6)
- Salmonella typhimurium (strain LT2 / SGSC1412 / ATCC 700720): gdhA, NADP-specific glutamate dehydrogenase (P15111)
- Schizosaccharomyces pombe (strain 972 / ATCC 24843) (Fission yeast): gdh1, NADP-specific glutamate dehydrogenase (P78804)
- Schwanniomyces occidentalis (Yeast) (Debaryomyces occidentalis): GDHA, NADP-specific glutamate dehydrogenase (P29507)
- Sinorhizobium fredii (strain NBRC 101917 / NGR234): NGR_a01340, Probable glutamate dehydrogenase (Q53199)
- Solanum lycopersicum (Tomato) (Lycopersicon esculentum): GDH1, Glutamate dehydrogenase (P93541; by sequence model)
- Sus scrofa (Pig): GLUD1, Glutamate dehydrogenase 1, mitochondrial (P42174; by similarity)
- Synechocystis sp. (strain ATCC 27184 / PCC 6803 / Kazusa): gdhA, NADP-specific glutamate dehydrogenase (P54386)
- Thermococcus kodakarensis (strain ATCC BAA-918 / JCM 12380 / KOD1) (Pyrococcus kodakaraensis (strain KOD1)): gdhA, Glutamate dehydrogenase (O59650; by sequence model)
- Thermococcus litoralis (strain ATCC 51850 / DSM 5473 / JCM 8560 / NS-C): gdhA, Glutamate dehydrogenase (Q56304; by sequence model)
- Thermococcus profundus: gdhA, Glutamate dehydrogenase (O74024; by sequence model)
- Thermotoga maritima (strain ATCC 43589 / DSM 3109 / JCM 10099 / NBRC 100826 / MSB8): gdhA, Glutamate dehydrogenase (P96110; by sequence model)
- Tuber borchii (White truffle): GDH, NADP-specific glutamate dehydrogenase (Q9HFR6)
- Unknown prokaryotic organism: gdhA, NADP-specific glutamate dehydrogenase (P14657)
- Vitis vinifera (Grape): GDH, Glutamate dehydrogenase (P52596; by sequence model)
- Zea mays (Maize): GDH1, Glutamate dehydrogenase (Q43260; by sequence model)

Literature: PMID:11331018, PMID:5420057, PMID:10357231, PMID:4565085
